Organism: Homo sapiens

Regulation collected from pathway and interaction resources:
1. Binding partners, no direction known: ATF7IP [HPRD, SPIKE; PMID 15231748]

Intercellular roles and location: intracellular

Target: ZNF518A
Identifier: Q6AHZ1
Protein name: Zinc finger protein 518A